One subsystem of Koduru2022 - Lactobacillus plantarum ATCC8014 (BioModels MODEL2210190006), a genome-scale metabolic model of Lactiplantibacillus plantarum: 176 reactions and 172 genes (part 1 of 2).

reaction | equation | compartment | EC | gene rule | PMID
L-2-hydroxyisocaproate transport (H+ symport) | L-2-hydroxyisocaproate [cytoplasm] + H+ [cytoplasm] <=> L-2-hydroxyisocaproate [extracellular] + H+ [extracellular] | several | - | - | -
2-methylbutanal transport | 2-Methylbutanal [cytoplasm] <=> 2-Methylbutanal [extracellular] | several | - | - | -
2-methylbutanoic acid transport (H-symport) | 2-methyl butanoic acid [cytoplasm] + H+ [cytoplasm] <=> 2-methyl butanoic acid [extracellular] + H+ [extracellular] | several | - | - | -
2-methylbutanol transport | 2-methylbutanol [cytoplasm] <=> 2-methylbutanol [extracellular] | several | - | - | -
2-methylpropanal transport | 2-methylpropanal [cytoplasm] <=> 2-methylpropanal [extracellular] | several | - | - | -
2-methylpropanoic acid transport (H-symport) | 2-methylpropanoic acid [cytoplasm] + H+ [cytoplasm] <=> 2-methylpropanoic acid [extracellular] + H+ [extracellular] | several | - | - | -
2-methylpropanol transport | 2-methylpropanol [cytoplasm] <=> 2-methylpropanol [extracellular] | several | - | - | -
3-methylbutanal transport | 3-methylbutanal [cytoplasm] <=> 3-methylbutanal [extracellular] | several | - | - | -
3-methylbutanoic acid transport (H-symport) | 3-methylbutanoic acid [cytoplasm] + H+ [cytoplasm] <=> 3-methylbutanoic acid [extracellular] + H+ [extracellular] | several | - | - | -
3-methylbutanol transport | 3-methylbutanol [cytoplasm] <=> 3-methylbutanol [extracellular] | several | - | - | -
acetaldehyde reversible transport | Acetaldehyde [extracellular] <=> Acetaldehyde [cytoplasm] | several | - | - | -
N-acetylgalactosamine transport via PEP:Pyr PTS | N-Acetyl-D-galactosamine [extracellular] + Phosphoenolpyruvate [cytoplasm] => N-acetylgalactosamine 6-phosphate [cytoplasm] + Pyruvate [cytoplasm] | several | 2.7.1.69 | COBRAProtein25 and COBRAProtein26 and COBRAProtein27 and COBRAProtein28 and COBRAProtein23 and COBRAProtein24 | -
pyruvate reversible transport via proton symport | H+ [extracellular] + Pyruvate [extracellular] <=> H+ [cytoplasm] + Pyruvate [cytoplasm] | several | - | - | -
arbutin transport via PEP Pyr PTS | Arbutin [extracellular] + Phosphoenolpyruvate [cytoplasm] <=> Arbutin 6-phosphate [cytoplasm] + Pyruvate [cytoplasm] | several | 2.7.1.69 | COBRAProtein24 | -
D glucosamine transport via PEP Pyr PTS | D-Glucosamine [extracellular] + Phosphoenolpyruvate [cytoplasm] <=> D-Glucosamine 6-phosphate [cytoplasm] + Pyruvate [cytoplasm] | several | 2.7.1.69 | COBRAProtein24 | -
N-Acetyl-D-glucosamine transport via PEP:Pyr PTS | N-Acetyl-D-glucosamine [extracellular] + Phosphoenolpyruvate [cytoplasm] => N-Acetyl-D-glucosamine 6-phosphate [cytoplasm] + Pyruvate [cytoplasm] | several | 2.7.1.69 | (COBRAProtein31 and COBRAProtein23 and COBRAProtein24) or (COBRAProtein32 and COBRAProtein23 and COBRAProtein24) | -
acetate transport in/out via proton symport | Acetate [extracellular] + H+ [extracellular] <=> Acetate [cytoplasm] + H+ [cytoplasm] | several | - | - | -
(R)-acetoin diffusion | (R)-Acetoin [extracellular] <=> (R)-Acetoin [cytoplasm] | several | - | - | -
adenine transport via proton symport (reversible) | Adenine [extracellular] + H+ [extracellular] <=> Adenine [cytoplasm] + H+ [cytoplasm] | several | - | - | -
2-Aminoethyl phosphonate (AEP) transport via ABC system | (2-Aminoethyl)phosphonate [extracellular] + ATP [cytoplasm] + H2O [cytoplasm] => (2-Aminoethyl)phosphonate [cytoplasm] + ADP [cytoplasm] + H+ [cytoplasm] + Phosphate [cytoplasm] | several | - | (COBRAProtein68 and COBRAProtein69 and COBRAProtein67) or (COBRAProtein68 and COBRAProtein69 and COBRAProtein66) | -
D alanine transport inout via proton symport | D-Alanine [extracellular] + H+ [extracellular] <=> D-Alanine [cytoplasm] + H+ [cytoplasm] | several | - | COBRAProtein84 | -
L alanine transport inout via proton symport | L-Alanine [extracellular] + H+ [extracellular] <=> L-Alanine [cytoplasm] + H+ [cytoplasm] | several | - | COBRAProtein84 | -
L-arabinoase extracellular transport | L-Arabinose [extracellular] <=> L-Arabinose [cytoplasm] | several | - | COBRAProtein95 | -
L-arginine transport in via proton symport | L-Arginine [extracellular] + H+ [extracellular] <=> L-Arginine [cytoplasm] + H+ [cytoplasm] | several | - | - | -
L-asparagine transport in via proton symport | L-Asparagine [extracellular] + H+ [extracellular] <=> L-Asparagine [cytoplasm] + H+ [cytoplasm] | several | - | - | -
L-aspartate transport in via proton symport | L-Aspartate [extracellular] + H+ [extracellular] <=> L-Aspartate [cytoplasm] + H+ [cytoplasm] | several | - | - | -
(R,R)-butanediol transport in/out via diffusion reversible | (R,R)-2,3-Butanediol [cytoplasm] <=> (R,R)-2,3-Butanediol [extracellular] | several | - | - | -
Biotin uptake | Biotin [extracellular] + H+ [extracellular] => Biotin [cytoplasm] + H+ [cytoplasm] | several | - | COBRAProtein128 | -
benzaldehyde transport | Benzaldehyde [cytoplasm] <=> Benzaldehyde [extracellular] | several | - | - | -
cellobiose transport via PEP:Pyr PTS | cellobiose [extracellular] + Phosphoenolpyruvate [cytoplasm] => 6-Phospho-beta-D-glucosyl-(1,4)-D-glucose [cytoplasm] + Pyruvate [cytoplasm] | several | 2.7.1.69 | (COBRAProtein141 and COBRAProtein142 and COBRAProtein143) or (COBRAProtein139 and COBRAProtein140 and COBRAProtein23 and COBRAProtein24) | -
choline transport via ABC system | ATP [cytoplasm] + Choline [extracellular] + H2O [cytoplasm] => ADP [cytoplasm] + Choline [cytoplasm] + H+ [cytoplasm] + Phosphate [cytoplasm] | several | - | (COBRAProtein147 and COBRAProtein148) or (COBRAProtein149 and COBRAProtein150 and COBRAProtein151 and COBRAProtein152) | -
choline transport in/out via proton symport | Choline [extracellular] + H+ [extracellular] <=> Choline [cytoplasm] + H+ [cytoplasm] | several | - | COBRAProtein153 | -
Citrate/lactate exchange | Citrate [extracellular] + L-Lactate [cytoplasm] => Citrate [cytoplasm] + L-Lactate [extracellular] | several | - | - | -
citrate transport in/out via proton symport | Citrate [extracellular] + H+ [extracellular] <=> Citrate [cytoplasm] + H+ [cytoplasm] | several | - | - | -
CO2 transport out via diffusion | CO2 [extracellular] <=> CO2 [cytoplasm] | several | - | - | -
cytosine transport in/out via proton symporter | Cytosine [extracellular] + H+ [extracellular] <=> Cytosine [cytoplasm] + H+ [cytoplasm] | several | - | COBRAProtein178 | -
L-cysteine transport in via proton symport | L-Cysteine [extracellular] + H+ [extracellular] <=> L-Cysteine [cytoplasm] + H+ [cytoplasm] | several | - | - | -
Dihydroxyacetone transport via facilitated diffusion | Dihydroxyacetone [extracellular] <=> Dihydroxyacetone [cytoplasm] | several | - | COBRAProtein214 | -
diacetyl diffusion | Diacetyl [cytoplasm] <=> Diacetyl [extracellular] | several | - | - | -
D-lactate transport via proton symport | H+ [extracellular] + D-Lactate [extracellular] <=> H+ [cytoplasm] + D-Lactate [cytoplasm] | several | - | COBRAProtein230 | -
ethanol transport in/out via diffusion | Ethanol [extracellular] <=> Ethanol [cytoplasm] | several | - | - | -
iron II transport via ABC system | ATP [cytoplasm] + Fe2+ [extracellular] + H2O [cytoplasm] => ADP [cytoplasm] + Fe2+ [cytoplasm] + H+ [cytoplasm] + Phosphate [cytoplasm] | several | - | COBRAProtein252 | -
folate transport via proton simport | Folate [extracellular] + H+ [extracellular] <=> Folate [cytoplasm] + H+ [cytoplasm] | several | - | - | -
formate transport in via proton symport | Formate [extracellular] + H+ [extracellular] <=> Formate [cytoplasm] + H+ [cytoplasm] | several | - | - | -
D-fructose transport via PEP:Pyr PTS | D-Fructose [extracellular] + Phosphoenolpyruvate [cytoplasm] => D-Fructose 1-phosphate [cytoplasm] + Pyruvate [cytoplasm] | several | 2.7.1.69 | COBRAProtein271 and COBRAProtein23 and COBRAProtein24 | -
4-aminobutyrate transport in/out via proton symport | 4-Aminobutanoate [extracellular] + H+ [extracellular] <=> 4-Aminobutanoate [cytoplasm] + H+ [cytoplasm] | several | - | COBRAProtein283 | -
Galactitol transport via PEP:Pyr PTS | Galactitol [extracellular] + Phosphoenolpyruvate [cytoplasm] => Galactitol 1-phosphate [cytoplasm] + Pyruvate [cytoplasm] | several | 2.7.1.69 | (COBRAProtein294 and COBRAProtein295 and COBRAProtein296) or (COBRAProtein291 and COBRAProtein292 and COBRAProtein293 and COBRAProtein23 and COBRAProtein24) | -
D-gluconate transport via proton symport | D-Gluconate [extracellular] + H+ [extracellular] <=> D-Gluconate [cytoplasm] + H+ [cytoplasm] | several | - | COBRAProtein308 | -
D-glucose transport via PEP:Pyr PTS | D-Glucose [extracellular] + Phosphoenolpyruvate [cytoplasm] => D-Glucose 6-phosphate [cytoplasm] + Pyruvate [cytoplasm] | several | 2.7.1.69 | (COBRAProtein31 and COBRAProtein23 and COBRAProtein24) or (COBRAProtein310 and COBRAProtein311 and COBRAProtein23 and COBRAProtein24) | -
L-glutamine transport via ABC system | ATP [cytoplasm] + L-Glutamine [extracellular] + H2O [cytoplasm] => ADP [cytoplasm] + L-Glutamine [cytoplasm] + H+ [cytoplasm] + Phosphate [cytoplasm] | several | 3.6.3.21 | (COBRAProtein316 and COBRAProtein317) or (COBRAProtein323 and COBRAProtein324 and COBRAProtein325) or (COBRAProtein321 and COBRAProtein322) or (COBRAProtein318 and COBRAProtein319 and COBRAProtein303 and COBRAProtein320) | -
L glutamate transport via ABC system | ATP [cytoplasm] + L-Glutamate [extracellular] + H2O [cytoplasm] => ADP [cytoplasm] + L-Glutamate [cytoplasm] + H+ [cytoplasm] + Phosphate [cytoplasm] | several | 3.6.3.21 | COBRAProtein321 | -
L-glutamate transport in via proton symport | L-Glutamate [extracellular] + H+ [extracellular] <=> L-Glutamate [cytoplasm] + H+ [cytoplasm] | several | - | COBRAProtein341 | -
glycine betaine transport via ABC system | ATP [cytoplasm] + Glycine betaine [extracellular] + H2O [cytoplasm] => ADP [cytoplasm] + Glycine betaine [cytoplasm] + H+ [cytoplasm] + Phosphate [cytoplasm] | several | - | (COBRAProtein147 and COBRAProtein148) or (COBRAProtein149 and COBRAProtein150 and COBRAProtein151 and COBRAProtein152) | -
betaine (glycine betaine) transport in/out via proton symport | Glycine betaine [extracellular] + H+ [extracellular] <=> Glycine betaine [cytoplasm] + H+ [cytoplasm] | several | - | COBRAProtein153 | -
glycolate transport via proton symport | Glycolate [extracellular] + H+ [extracellular] <=> Glycolate [cytoplasm] + H+ [cytoplasm] | several | - | - | -
glycerol transport via uniport (facilitated diffusion) | Glycerol [extracellular] => Glycerol [cytoplasm] | several | - | COBRAProtein346 or COBRAProtein344 or COBRAProtein347 or COBRAProtein348 or COBRAProtein345 | -
glycine transport inout via proton symport | Glycine [extracellular] + H+ [extracellular] <=> Glycine [cytoplasm] + H+ [cytoplasm] | several | - | COBRAProtein84 | -
guanine transport in via proton symport | Guanine [extracellular] + H+ [extracellular] => Guanine [cytoplasm] + H+ [cytoplasm] | several | - | COBRAProtein178 or COBRAProtein372 | -
H2O transport via diffusion | H2O [extracellular] <=> H2O [cytoplasm] | several | - | - | -
L-histidine transport in via proton symport | H+ [extracellular] + L-Histidine [extracellular] <=> H+ [cytoplasm] + L-Histidine [cytoplasm] | several | - | - | -
hydroxyphenyl lactate transport (H symport) | (R)-3-(4-Hydroxyphenyl)lactate [cytoplasm] + H+ [cytoplasm] <=> (R)-3-(4-Hydroxyphenyl)lactate [extracellular] + H+ [extracellular] | several | - | - | -
hypoxanthine transport in via proton symport | H+ [extracellular] + Hypoxanthine [extracellular] => H+ [cytoplasm] + Hypoxanthine [cytoplasm] | several | - | COBRAProtein372 | -
L-isoleucine transport via ABC system | ATP [cytoplasm] + H2O [cytoplasm] + L-Isoleucine [extracellular] => ADP [cytoplasm] + H+ [cytoplasm] + L-Isoleucine [cytoplasm] + Phosphate [cytoplasm] | several | - | COBRAProtein397 and COBRAProtein398 and COBRAProtein399 and COBRAProtein400 and COBRAProtein401 | -
L-isoeucine transport in/out via proton symport | H+ [extracellular] + L-Isoleucine [extracellular] <=> H+ [cytoplasm] + L-Isoleucine [cytoplasm] | several | - | COBRAProtein404 or COBRAProtein405 or COBRAProtein406 or COBRAProtein402 or COBRAProtein403 | -
imidazole lactate transport (H+ symport) | H+ [cytoplasm] + imidazole lactate [cytoplasm] <=> H+ [extracellular] + imidazole lactate [extracellular] | several | - | - | -
indolelactate diffusion | Indolelactate [cytoplasm] => Indolelactate [extracellular] | several | - | - | -
inosine transport in via proton symport | H+ [extracellular] + Inosine [extracellular] <=> H+ [cytoplasm] + Inosine [cytoplasm] | several | - | - | -
lactose transport in/out via proton symport | H+ [extracellular] + Lactose [extracellular] <=> H+ [cytoplasm] + Lactose [cytoplasm] | several | - | COBRAProtein415 or COBRAProtein416 | -
L-leucine transport via ABC system | ATP [cytoplasm] + H2O [cytoplasm] + L-Leucine [extracellular] => ADP [cytoplasm] + H+ [cytoplasm] + L-Leucine [cytoplasm] + Phosphate [cytoplasm] | several | - | COBRAProtein397 and COBRAProtein398 and COBRAProtein399 and COBRAProtein400 and COBRAProtein401 | -
L-leucine transport in/out via proton symport | H+ [extracellular] + L-Leucine [extracellular] <=> H+ [cytoplasm] + L-Leucine [cytoplasm] | several | - | COBRAProtein404 or COBRAProtein402 or COBRAProtein403 | -
L-lactate reversible transport via proton symport | H+ [cytoplasm] + L-Lactate [cytoplasm] => H+ [extracellular] + L-Lactate [extracellular] | several | - | COBRAProtein230 | -
L-lysine transport in/out via proton symport | H+ [extracellular] + L-Lysine [extracellular] <=> H+ [cytoplasm] + L-Lysine [cytoplasm] | several | - | COBRAProtein428 | -
Malate/Lactate exchange | L-Lactate [cytoplasm] + L-Malate [extracellular] => L-Lactate [extracellular] + L-Malate [cytoplasm] | several | 4.1.1.101 | COBRAProtein432 or COBRAProtein433 or COBRAProtein434 | -
malate symporter | H+ [extracellular] + L-Malate [extracellular] => H+ [cytoplasm] + L-Malate [cytoplasm] | several | - | COBRAProtein432 | -
maltose transport via ABC system | ATP [cytoplasm] + H2O [cytoplasm] + Maltose [extracellular] => ADP [cytoplasm] + H+ [cytoplasm] + Maltose [cytoplasm] + Phosphate [cytoplasm] | several | 3.6.3.19 | COBRAProtein440 and COBRAProtein441 and COBRAProtein442 and COBRAProtein443 | -
D-mannose transport via PEP:Pyr PTS | D-Mannose [extracellular] + Phosphoenolpyruvate [cytoplasm] => D-Mannose 6-phosphate [cytoplasm] + Pyruvate [cytoplasm] | several | 2.7.1.69 | (COBRAProtein449 and COBRAProtein450 and COBRAProtein451 and COBRAProtein452) or (COBRAProtein448 and COBRAProtein449 and COBRAProtein450 and COBRAProtein23 and COBRAProtein24) | -
melibiose transport in via symport | H+ [extracellular] + Melibiose [extracellular] => H+ [cytoplasm] + Melibiose [cytoplasm] | several | - | COBRAProtein416 | -
Methional transport | Methional [cytoplasm] <=> Methional [extracellular] | several | - | - | -
L-methionine transport in via proton symport | H+ [extracellular] + L-Methionine [extracellular] <=> H+ [cytoplasm] + L-Methionine [cytoplasm] | several | - | COBRAProtein463 | -
manganese transport via ABC system | ATP [cytoplasm] + H2O [cytoplasm] + Mn2+ [extracellular] => ADP [cytoplasm] + H+ [cytoplasm] + Mn2+ [cytoplasm] + Phosphate [cytoplasm] | several | 3.6.3.35 | COBRAProtein472 or COBRAProtein471 or COBRAProtein470 or COBRAProtein469 | -
Nicotinic acid uptake | Nicotinate [extracellular] => Nicotinate [cytoplasm] | several | - | - | -
ammonia transport via diffusion | Ammonium [extracellular] <=> Ammonium [cytoplasm] | several | - | COBRAProtein493 | -
nitrite transport out via proton antiport | H+ [extracellular] + Nitrite [cytoplasm] => H+ [cytoplasm] + Nitrite [extracellular] | several | - | COBRAProtein495 | -
nitrate transport via ABC system | ATP [cytoplasm] + H2O [cytoplasm] + Nitrate [extracellular] => ADP [cytoplasm] + H+ [cytoplasm] + Nitrate [cytoplasm] + Phosphate [cytoplasm] | several | - | COBRAProtein496 and COBRAProtein497 | -
O2 transport in via diffusion | O2 [extracellular] <=> O2 [cytoplasm] | several | - | - | -
Orotic acid transport in/out via proton symporter | H+ [extracellular] + Orotate [extracellular] <=> H+ [cytoplasm] + Orotate [cytoplasm] | several | - | - | -
para aminobenzoic acid transport | 4-Aminobenzoate [extracellular] <=> 4-Aminobenzoate [cytoplasm] | several | - | - | -
phenylacetaldehyde transport | Phenylacetaldehyde [cytoplasm] <=> Phenylacetaldehyde [extracellular] | several | - | - | -
pyridoxin transport via proton symport | H+ [extracellular] + Pyridoxine [extracellular] => H+ [cytoplasm] + Pyridoxine [cytoplasm] | several | - | - | -
phenylethylalcohol transport | Phenylethyl alcohol [cytoplasm] <=> Phenylethyl alcohol [extracellular] | several | - | - | -
Phenol transport | Phenol [cytoplasm] <=> Phenol [extracellular] | several | - | - | -
L-phenylalanine transport in/out via proton symport | H+ [extracellular] + L-Phenylalanine [extracellular] <=> H+ [cytoplasm] + L-Phenylalanine [cytoplasm] | several | - | - | -

Subsystem: Transport reactions